Regulon: CelR regulon
Organism: Thermotoga lettingae TMO
Source: RegPrecise 3
Regulator type: Transcription factor
Regulation mode: repressor
Size: 9 genes in 1 operons
Method: comparative genomics reconstruction; positions are relative to the first gene's start codon
Biological process: Cellobiose utilization
Effector: Cellobiose
Regulator family: LacI
Regulator locus tag: Tlet_1445
Regulog: CelR - Thermotogales

Regulated operons:
- manC-celE-celF-celG-celK-celL-galA-bglB-celR. Site: ATGAAAATGTTTTCAT at -74 (score 6.2). Genes: manC (Tlet_1437): Predicted mannobiose phosphorylase; celE (Tlet_1438): Predicted cellobiose ABC transport system, sugar-binding protein; celF (Tlet_1439): Predicted cellobiose ABC transport system, permease protein 1; celG (Tlet_1440): Predicted cellobiose ABC transport system, permease protein 2; celK (Tlet_1441): Predicted cellobiose ABC transport system, ATP-binding protein 1; celL (Tlet_1442): Predicted cellobiose ABC transport system, ATP-binding protein 2; galA (Tlet_1443): alpha-galactosidase; bglB (Tlet_1444): beta-galactosidase; celR (Tlet_1445): Predicted regulator of cellobiose and glucan utilization, LacI family.
